RSE1 (SGD:S000004513)
GO-CAM causal activity model. Organism: Saccharomyces cerevisiae S288C.

Annotated activities:
- RSE1 has U2 snRNA binding [direct assay: PMID 10369685]
- RSE1 acts in spliceosomal complex assembly [direct assay: PMID 10369685]
- RSE1 acts in mRNA splicing, via spliceosome [physical interaction: PMID 16314500]
Other statements:
- RSE1 (part of U2 snRNP) [direct assay: PMID 15565172]
- RSE1 (part of U2-type prespliceosome) [direct assay: PMID 16618970]